Ligand: Iron
Organism: Mus musculus

Receptors in cell-cell communication lists:
Slc11a2 (Natural resistance-associated macrophage protein 2): listed by MEBOCOST; metabolite transporter; PMID 23506870
Slc40a1 (Ferroportin): listed by MEBOCOST; metabolite transporter; PMID 25209728, 30852438, 27667161, 24644245, 21875943, 20675164, 23506870, 21199650, 33787609, 17181986, 14757427, 15338274, 27773819, 23922661, 29212168, 24121729, 28219768, 28978826, 21175851
Tfr2 (Transferrin receptor protein 2): listed by MEBOCOST; metabolite receptor; PMID 27013087, 24847265, 20826723, 18565178, 19729324, 11535534, 24055409, 27169626, 11005792, 20593115, 32621410, 17098454, 11673399, 31707638, 27477597, 11358390, 16932966, 27667161, 32054685, 24644245, 20880062, 26608187, 34199599, 20542038, 25635054, 17241880, 17417667, 17181986, 18094142, 24055163, 26029709, 20133002, 19759876, 21150441, 16158226, 17207112, 15521925, 24284962, 15124225, 15317665, 15893030, 21422745, 22460705, 30186425, 16935854, 11027676, 17042772, 12547237, 24556216, 21864651, 34156073, 33323945, 29434729, 17428703, 23582421, 28978826, 30360575, 30034931, 15701302, 12406888
Tfrc (Transferrin receptor protein 1): listed by MEBOCOST; metabolite receptor; PMID 21326867, 27773819, 22237814, 31401526, 23115478, 24890018, 33393230, 18603562, 25550467, 33693820, 23416069, 30076742, 32672503, 34389031, 34386079